A Hodgkin-Huxley Model Exhibiting Bursting Oscillations (CellML model, repository ModelEngineering/ExplorerSB)

Publication: PMID 10938629

This model runs in OpenCell and COR and the units are consistent throughout. It it an accurate reproduction of the paper equations but does not reproduce the published results for unknown reasons, possibly because initial conditions for state variables were guessed.
ABSTRACT: We investigate bursting behaviour generated in an electrophysiological model of pituitary corticotrophs. The active and silent phases of this mode of bursting are generated by moving between two stable oscillatory solutions. The bursting is indirectly driven by slow modulation of the endoplasmic reticulum Ca2+ concentration. The model exhibits different modes of bursting, and we investigate mode transitions and similar modes of bursting in other Hodgkin-Huxley models. Bifurcation analysis and the use of null-surfaces facilitate a geometric interpretation of the model bursting modes and action potential generation, respectively.
The original paper reference is cited below:
A Hodgkin-Huxley Model Exhibiting Bursting Oscillations, Paul R. Shorten and David J.N. Wall, 2000, Bulletin of Mathematical Biology, 62, 695-715. PubMed ID: 10938629

Component environment
  values: V_cell = 1.77 picoL, Ca_e = 20 millimolar, K_e = 5.6 millimolar, K_i = 140 millimolar, V_tau = -60 millivolt, k_tau = 22 millivolt
Component membrane
  values: V = -70 millivolt, R = 8314 joule per kilomole kelvin, T = 310 kelvin, F = 96845 coulomb per mole, Cm = 7 picoF
  d(V)/dtime = (-(i_Ca_L + i_Ca_T + i_K_DR + i_K_Ca + i_leak)) / Cm
Component L_type_calcium_current
  values: g_Ca_L = 9 nanoS per millimolar
  i_Ca_L = g_Ca_L * m_L^2 * phi_Ca
  phi_Ca = V * (Ca_i - Ca_e) * exp((-2) * F * V / (R * T)) / (1 - exp((-2) * F * V / (R * T)))
Component L_type_calcium_current_m_gate
  values: m_L = 0, tau_m_L_max = 27 millisecond, V_m_L = -18 millivolt, k_m_L = 12 millivolt
  d(m_L)/dtime = (m_L_infinity - m_L) / tau_m_L
  m_L_infinity = 1 / (1 + exp((V_m_L - V) / k_m_L))
  tau_m_L = tau_m_L_max / (exp((V - V_tau) / k_tau) + 2 * exp(2 * (V_tau - V) / k_tau))
Component T_type_calcium_current
  values: g_Ca_T = 10 nanoS per millimolar
  i_Ca_T = g_Ca_T * m_T^2 * h_T * phi_Ca
Component T_type_calcium_current_m_gate
  values: m_T = 0, tau_m_T_max = 10 millisecond, V_m_T = -30 millivolt, k_m_T = 10.5 millivolt
  d(m_T)/dtime = (m_T_infinity - m_T) / tau_m_T
  m_T_infinity = 1 / (1 + exp((V_m_T - V) / k_m_T))
  tau_m_T = tau_m_T_max / (exp((V - V_tau) / k_tau) + 2 * exp(2 * (V_tau - V) / k_tau))
Component T_type_calcium_current_h_gate
  values: h_T = 0, tau_h_T = 15 millisecond, V_h_T = -57 millivolt, k_h_T = 5 millivolt
  d(h_T)/dtime = (h_T_infinity - h_T) / tau_h_T
  h_T_infinity = 1 / (1 + exp((V - V_h_T) / k_h_T))
Component voltage_sensitive_K_current
  values: g_K_DR = 0.1 nanoS per millimolar
  i_K_DR = g_K_DR * n * phi_K
  phi_K = V * (K_i - K_e) * exp((-1) * F * V / (R * T)) / (1 - exp((-1) * F * V / (R * T)))
Component voltage_sensitive_K_current_n_gate
  values: n = 0, tau_n = 20 millisecond, V_n = -20 millivolt, k_n = 4.5 millivolt
  d(n)/dtime = (n_infinity - n) / tau_n
  n_infinity = 1 / (1 + exp((V_n - V) / k_n))
Component Ca_activated_K_current
  values: g_K_Ca = 0.09 nanoS per millimolar, Kc = 0.0004 millimolar
  i_K_Ca = g_K_Ca * Ca_i^4 / (Ca_i^4 + Kc^4) * phi_K
Component leak_current
  values: g_L = 0.3 nanoS, V_L = -67 millivolt
  i_leak = g_L * (V - V_L)
Component ER_calcium
  values: Ca_er = 0.0172 millimolar, K_er = 0.0002 millimolar, f_er = 0.0025, P = 0.0012 picoL per millisecond, v_er = 5e-05 millimolar picoL per millisecond
  d(Ca_er)/dtime = (-f_er) / V_er * (J_rel - J_up)
  J_rel = P * (Ca_er - Ca_i)
  J_up = v_er * Ca_i^2 / (Ca_i^2 + K_er^2)
  V_er = V_cell * 0.15
Component cytosolic_calcium
  values: Ca_i = 0.00026 millimolar, K_p = 8e-05 millimolar, f_cyt = 0.01, v_p = 4.5e-05 millimolar micrometre per millisecond, alpha = 7.4e-06 millimolar micrometre per millisecond per picoA, beta = 0.47 per micrometre
  d(Ca_i)/dtime = f_cyt / V_c * (J_rel - J_up) + f_cyt * beta * (J_in - J_eff)
  J_in = (-alpha) * (i_Ca_L + i_Ca_T)
  J_eff = v_p * Ca_i^2 / (Ca_i^2 + K_p^2)
  V_c = V_cell * 0.85